Nisin biosynthesis: steps and enzymes across species

Class: Antibiotic biosynthesis. Curated in 1 organisms.

Members:
- Nisin leader peptide-processing serine protease NisP (EC 3.4.21.-), 1 protein
